High load of HBsAg suppresses innate and adaptive immune responses through different mechanisms
Toward a Functional Cure for Hepatitis B: The Rationale and Challenges for Therapeutic Targeting of the B Cell Immune Response. Zhiyong Ma, et al. Front Immunol. 2019;10:2308. PMC6769125, F1

High load of HBsAg suppresses innate and adaptive immune responses through different mechanisms. (1–2) Persistent stimulation of HBsAg leads to exhaustion of HBsAg-specific T-cell and B-cell responses, which are characterized by upregulation of inhibitory molecules, such as PD-1, cytotoxic T-lymphocyte associated protein 4 (CTLA-4), and T cell immunoglobulin domain and mucin domain-containing molecule- (TIM-) 3. (3–4) High level of HBsAg attenuates hepatic innate immunity through inhibition of TLR-mediated signal pathway and induction of interleukin-10 in LSECs and KCs. SVPs, subviral particles.

Text mining of the figure suggests these Homo sapiens genes: IL10, PDCD1, TNF, CTLA4, HAVCR2
